Gene interaction network
Blood Gene Expression Profiling of an Early Acetaminophen Response. Pierre R. Bushel, et al. Pharmacogenomics J. ;17(3):230-236. PMC5782799, F5

Gene interaction network. Using 9 of the 12 early response genes detected in the responders that were mapped to pathways in the Ingenuity Pathway Analysis canonical database, molecular networks were generated. Colored nodes represent genes that are part of the 12 early response genes. Red represents increased expression, green, decreased expression. Shapes representations: Circles, protein-coding genes; diamond, enzyme; square, cytokine; horizontal ovals, transcription regulators; vertical oval, transmembrane receptor. A solid line represents a direct interaction whereas a dashed line represents an indirect interaction. A line with an arrow denotes activation whereas a line with an arrow and a pipe (|) denotes acts on and inhibits respectively. A line without an arrow or pipe (|) denotes a protein-protein interaction.

Text mining of the figure suggests these Homo sapiens genes: ZZZ3, IL4, UBC, ZBTB16, PTMS, CCNA2, ZDHHC13
